OptFlux repository model iCY1106: Biosynthesis of other secondary metabolites:Penicillin and cephalosporin biosynthesis
Organism: an organism that the file does not name
2 reactions and 2 genes.

- 3 adenosine 5'-triphosphate + water + l-cysteine + l-valine + l-2-aminoadipate → 3 H+ + 3 adenosine 5'-monophosphate + 3 diphosphate + ACV in the cytoplasm. N-(5-amino-5-carboxypentanoyl)-L-cysteinyl-D-valine synthase (EC 6.3.2.26), encoded by MA-190-12.
- water + Penicillin → H+ + Penicilloic acid in the mitochondrion. Penicillin hydrolase (EC 3.5.2.6), encoded by MA-270-190.